Thermodynamics of the reactions of thymidylate synthase (EC 2.1.1.45), NIST TECRDB

5,10-methylenetetrahydrofolate(aq) + dUMP(aq) = dihydrofolate(aq) + dTMP(aq)
  Rothman S.W.; Kisliuk R.L.; Langerman N.; J. Biol. Chem.; 248 7845 (1973). Method: calorimetry. Buffer: Tris (0.05 mol dm-3) + HCl.
  - ΔH -40.6 kJ/mol, T 298.15 K, pH 7.4